Fatty acid biosynthesis in Verminephrobacter eiseniae (strain EF01-2)

Class: Lipid metabolism

Member: Acyl carrier protein, gene acpP (Veis_3249), UniProt A1WMX2
  Location: Cytoplasm
  Function: Carrier of the growing fatty acid chain in fatty acid biosynthesis.
  Evidence for the pathway: by sequence model
Member: Beta-ketoacyl-[acyl-carrier-protein] synthase III, gene fabH (Veis_3252), UniProt A1WMX5, EC 2.3.1.180
  malonyl-[ACP] + acetyl-CoA + H(+) = 3-oxobutanoyl-[ACP] + CO2 + CoA [RHEA:12080]
  Location: Cytoplasm
  Function: Catalyzes the condensation reaction of fatty acid synthesis by the addition to an acyl acceptor of two carbons from malonyl-ACP. Catalyzes the first condensation reaction which initiates fatty acid synthesis and may therefore play a role in governing the total rate of fatty acid production. Possesses both acetoacetyl-ACP synthase and acetyl transacylase activities. Its substrate specificity determines the biosynthesis of branched-chain and/or straight-chain of fatty acids.
  Evidence for the pathway: by sequence model
